Reaction: S-methyl-5'-thioadenosine + N-(4-coumaroyl)-L-homoserine lactone + H(+) + CoA = S-adenosyl-L-methionine + 4-coumaroyl-CoA
Mass and charge balanced.

The same reaction in each source database:
- Rhea: 4-coumaroyl-CoA + S-adenosyl-L-methionine = N-(4-coumaroyl)-L-homoserine lactone + S-methyl-5'-thioadenosine + CoA + H(+)

Names: 4-coumaroyl-homoserine lactone synthase
EC numbers: 2.3.1.229 (4-coumaroyl-homoserine lactone synthase)
Source identifiers: Rhea 37491
MetaNetX MNXR196375
